Text mining of the figure suggests these Homo sapiens genes: TNF, CCL1, SST, HGF, AMH, NGFR, KITLG, FLT3, LTBR, ACR, FAS, LEP, EPO, EPOR, EDAR, EDA, PRL, TPO, MPL, OSM, CCL17

Caption: Significantly expressed genes in cytokine–cytokine receptor interaction pathway disturbed by SM at different time points.
Paper: Differential gene expression profiling of mouse skin after sulfur mustard exposure: Extended time response and inhibitor effect. Donald R. Gerecke, et al. Toxicol Appl Pharmacol. ;234(2):156-165. PMC3066660, Fig. 6
Pathway figure: Significantly expressed genes in cytokine–cytokine receptor interaction pathway disturbed by SM at different time points
